SVIL: pathway-derived functional interactions
Reactome functional interaction network. Organism: Homo sapiens.

SVIL is functionally linked, without direction, to [same reaction] AR.